# Lonoctocog Alfa Action Pathway (PW128453)

Organism: Homo sapiens
Category: Drug Action

## Proteins
Coagulation factor VII (F7, P08709); Tissue factor (F3, P13726); Coagulation factor IX (F9, P00740); Prothrombin (F2, P00734); Coagulation factor VIII (F8, P00451); Coagulation factor V (F5, P12259); Coagulation factor X (F10, P00742); Plasminogen (PLG, P00747)

## Compounds and other labels in the diagram
Calcium

## Description
Lonoctocog alfa also known as Afstyla is a recombinant coagulation factor VIII that is used in the treatment of hemophilia A. Once administered intravenously it binds to the coagulation factor IXa to convert coagulation factor X to its active form Xa to carry on the reactions of the clotting cascade.

## References
PMID 28900904, PMID 29256333, PMID 29500556